Organism: Rattus norvegicus
Source: PhosphoSitePlus regulatory sites

Modified sites with a known effect (1):
- S488 phosphorylation: ATFRRTPsLLEQEVK | function: intracellular localization | note: S488A mutation had no effect on localization to  cell surface, but vesicle localization was significantly increased. | PMID 9725807

Protein: Slc2a4 (solute carrier family 2 member 4)
Protein type: Membrane protein, integral; Membrane protein, multi-pass; Transporter; Transporter, SLC family
UniProt: P19357
